conserved hypothetical protein (PA3912); also called yhbV

Organism: Pseudomonas aeruginosa PAO1
Location: Cytoplasmic
General function: proteolysis
Specific function: peptidase activity